Functional roles, each with the reactions it catalyses.

Xanthine dehydrogenase iron-sulfur subunit (EC 1.17.1.4)
  H2O + NAD + HYXN <=> NADH + H+ + XAN (rxn01297)
  H2O + NAD + XAN <=> NADH + H+ + Urate (rxn01522)
Xanthine dehydrogenase, FAD binding subunit (EC 1.17.1.4)
  H2O + NAD + HYXN <=> NADH + H+ + XAN (rxn01297)
  H2O + NAD + XAN <=> NADH + H+ + Urate (rxn01522)
Xanthine dehydrogenase, molybdenum binding subunit (EC 1.17.1.4)
  H2O + NAD + HYXN <=> NADH + H+ + XAN (rxn01297)
  H2O + NAD + XAN <=> NADH + H+ + Urate (rxn01522)

The SEED subsystem above is Putative diaminopropionate ammonia-lyase cluster.
Class: Clustering-based subsystems > Clustering-based subsystems